EC 4.2.1.28: propanediol dehydratase (BRENDA) (part 3 of 3)
Reaction: Propane-1,2-diol = propanal + H2O

Protein in Terrisporobacter glycolicus: studied in [Hartmanis 1986, Hartmanis 1994]
Reaction and mechanism in Terrisporobacter glycolicus: propane-1,2-diol = propanal + H2O (radical mechanism involved) [Hartmanis 1986, Hartmanis 1994]
Substrates and products in Terrisporobacter glycolicus: 1,2-ethanediol -> acetaldehyde [Hartmanis 1986]; 1,2-propanediol -> propanal [Hartmanis 1986, Hartmanis 1994]; specific for 1,2-ethanediol and 1,2-propanediol [Hartmanis 1986]; 1,2-butanediol -> butyraldehyde (poor substrate) [Hartmanis 1994]; 2,3-butanediol -> methyl ethyl ketone (poor substrate) [Hartmanis 1994]
Cofactors in Terrisporobacter glycolicus: cobamide (not involved) [Hartmanis 1986]
Metals and ions in Terrisporobacter glycolicus: divalent cations [Hartmanis 1986]; K+ (no requirement) [Hartmanis 1986]
Activators (+) in Terrisporobacter glycolicus: dithiothreitol (activates, 900% stimulation at 1 mM) [Hartmanis 1986, Hartmanis 1994]
Inhibitors (-) in Terrisporobacter glycolicus: EDTA [Hartmanis 1986]; EGTA (62% inhibition at 0.05 mM) [Hartmanis 1986]; ethylene glycol bis -N,N,N,N-tetraacetic acid (beta-aminoethyl ether) [Hartmanis 1986]; hydroxylamine [Hartmanis 1986]; Hydroxyurea [Hartmanis 1986]; iodoacetamide (complete inhibition at 5 mM) [Hartmanis 1986]; o-phenanthroline [Hartmanis 1986]; p-chloromercuriphenylsulfonic acid (complete inhibition at 0.1 mM) [Hartmanis 1986]; sulfhydryl compounds [Hartmanis 1986]; glycerol [Hartmanis 1994]
KM in Terrisporobacter glycolicus: 3 mM for 1,2-ethanediol [Hartmanis 1986]
Specific activity in Terrisporobacter glycolicus: 1.5 µmol/min/mg (under strictly anaerobic conditions) [Hartmanis 1986]; 1.5 µmol/min/mg [Hartmanis 1994]
Localisation in Terrisporobacter glycolicus: cell membrane (associated with) [Hartmanis 1986]; cell membrane (intergral membrane protein) [Hartmanis 1986]; cell membrane (procedure for recovery from membrane) [Hartmanis 1994]
pH optimum in Terrisporobacter glycolicus: 8 [Hartmanis 1986, Hartmanis 1994]
Temperature optimum in Terrisporobacter glycolicus: 30 °C (enzyme assay at) [Hartmanis 1986]
Oxidation stability in Terrisporobacter glycolicus: extremely O2 sensitive [Hartmanis 1986]

Protein in Secundilactobacillus collinoides: studied in [Sauvageot 2002]
Substrates and products in Secundilactobacillus collinoides: 1,2-ethanediol -> acetaldehyde [Sauvageot 2002]; 1,2-propanediol -> propanal [Sauvageot 2002]; glycerol -> beta-hydroxypropionaldehyde [Sauvageot 2002]
Cofactors in Secundilactobacillus collinoides: coenzyme B12 (adenosylcobalamin) [Sauvageot 2002]
Inhibitors (-) in Secundilactobacillus collinoides: Ca2+ (10 mM, complete inhibition) [Sauvageot 2002]; cyanocobalamin (competitive inhibitor) [Sauvageot 2002]; glycerol (suicide inhibitor. The linear increase in beta-hydroxypropionaldehyde formation ceases after 4 min) [Sauvageot 2002]; Mg2+ (10 mM, slight inhibitor) [Sauvageot 2002]; no inhibition with Li+ and NH4+ [Sauvageot 2002]; Na+ (10 mM, complete inhibition) [Sauvageot 2002]
Ki in Secundilactobacillus collinoides: 0.0264 mM for cyanocobalamin [Sauvageot 2002]
KM in Secundilactobacillus collinoides: 0.008 mM for coenzyme B12 [Sauvageot 2002]; 1.6 mM for 1,2-propanediol [Sauvageot 2002]; 5.5 mM for 1,2-ethanediol [Sauvageot 2002]; 8.3 mM for glycerol [Sauvageot 2002]
Specific activity in Secundilactobacillus collinoides: 0.22 µmol/min/mg (37ºC, pH 7.2, crude extract) [Sauvageot 2002]; 0.77 µmol/min/mg (37ºC, pH 7.2, purified enzyme) [Sauvageot 2002]
Subunits in Secundilactobacillus collinoides: hexamer (alpha2beta2gamma2, 2 * 63000 + 2 * 28000 + 2 * 22000, SDS-PAGE) [Sauvageot 2002]
Molecular weight in Secundilactobacillus collinoides: 22000 Da (alpha2beta2gamma2, 2 * 63000 + 2 * 28000 + 2 * 22000, SDS-PAGE) [Sauvageot 2002]; 28000 Da (alpha2beta2gamma2, 2 * 63000 + 2 * 28000 + 2 * 22000, SDS-PAGE) [Sauvageot 2002]; 63000 Da (alpha2beta2gamma2, 2 * 63000 + 2 * 28000 + 2 * 22000, SDS-PAGE) [Sauvageot 2002]; 207000 Da (gel filtration) [Sauvageot 2002]
pH optimum in Secundilactobacillus collinoides: 8.7 [Sauvageot 2002]
pH range in Secundilactobacillus collinoides: 8.5-9.2 [Sauvageot 2002]
Storage in Secundilactobacillus collinoides: -20ºC, stable [Sauvageot 2002]
Cloning in Secundilactobacillus collinoides: expression in Escherichia coli of the three genes encoding the subunits of the enzyme. Recombinant protein cannot form an active complex [Sauvageot 2002]
Purification in Secundilactobacillus collinoides: ammonium sulfate precipitation and gel filtration [Sauvageot 2002]

Protein in Salmonella enterica subsp. enterica serovar Typhimurium: studied in [Toraya 1994, Abend 2000, Mansoorabadi 2006, Schwartz 2007a, Schwartz 2007b]
Reaction and mechanism in Salmonella enterica subsp. enterica serovar Typhimurium: propane-1,2-diol = propanal + H2O (radical mechanism. Abstraction of a hydrogen atom from C1 of the substrate by the 5'-deoxyadenosyl radical produces a substrate radical which undergoes further transformation into the radical precursor of hydrated propionaldehyde. If dehydration of the radical is by acid catalysis, a resonance-stabilized radical cationic intermediate is formed. The radical cation is then hydrated to the radical precursor of propionaldehyde hydrate. If base catalysis takes place, a ketyl radical is initially generated, and it eliminates hydroxide to form a resonance-stabilized aldehyde radical. Addition of hydroxide to the aldehydic group generates the radical precursor to propionaldehyde hydrate. The planar cationic radical from acid-catalyzed dehydration can lose a proton to form the semidione radical. In the base-catalyzed dehydration, the ketyl radical can eliminate hydroxide to form the semidione radical) [Abend 2000]
Substrates and products in Salmonella enterica subsp. enterica serovar Typhimurium: 1,2-propanediol -> propanal [Toraya 1994, Abend 2000]; glycolaldehyde hydrate -> ethandiol [Abend 2000]; (R,S)-1,2-propanediol -> propanal + H2O [Mansoorabadi 2006]; 1,2-propanediol -> propionaldehyde + H2O [Schwartz 2007a]; 1,2-propanediol -> propanal + H2O [Schwartz 2007b]
Cofactors in Salmonella enterica subsp. enterica serovar Typhimurium: coenzyme B12 (adenosylcobalamin. Radical initiator) [Abend 2000]; adenosylcobalamin [Mansoorabadi 2006, Schwartz 2007a, Schwartz 2007b]
Metals and ions in Salmonella enterica subsp. enterica serovar Typhimurium: K+ (K+ may be involved in catalysis) [Mansoorabadi 2006]; K+ [Schwartz 2007a]; K+ (required for activity) [Schwartz 2007b]; NH4+ (activation) [Schwartz 2007b]; Tl+ (activation) [Schwartz 2007b]
Activators (+) in Salmonella enterica subsp. enterica serovar Typhimurium: oxygen (anaerobically no activity) [Schwartz 2007a]
Inhibitors (-) in Salmonella enterica subsp. enterica serovar Typhimurium: glycolaldehyde hydrate (induces the formation of cob(II)alamin and 5'-deoxyadenosine from adenosylcobalamin at the active site of the enzyme, and the resulting complex is inactive) [Abend 2000]
Specific activity in Salmonella enterica subsp. enterica serovar Typhimurium: 11 µmol/min/mg (acitvating kation: K+) [Schwartz 2007b]; 11 µmol/min/mg (activating kation: (NH4)+) [Schwartz 2007b]; 12 µmol/min/mg (activation kation: Tl+) [Schwartz 2007b]
Subunits in Salmonella enterica subsp. enterica serovar Typhimurium: hexamer (dimer of heterotrimers, contained within the R-subunit is an (a/b) beta-barrel that houses the active site) [Schwartz 2007a]
Molecular weight in Salmonella enterica subsp. enterica serovar Typhimurium: 207000 Da (molecular weight of hexamer) [Schwartz 2007a]
Cloning in Salmonella enterica subsp. enterica serovar Typhimurium: expression in Escherichia coli [Abend 2000, Schwartz 2007b]; expression vector pT7.7 [Schwartz 2007a]
Names used in Salmonella enterica subsp. enterica serovar Typhimurium: diol dehydrase [Mansoorabadi 2006]; dioldehydrase [Schwartz 2007a, Schwartz 2007b]; DL-1,2-propanediol hydro-lyase [Schwartz 2007a]

Protein in Lentilactobacillus diolivorans: studied in [Wei 2014]
Natural substrates and products in Lentilactobacillus diolivorans: propane-1,2-diol -> propanal + H2O [Wei 2014]
Substrates and products in Lentilactobacillus diolivorans: ethane-1,2-diol -> ethanal + H2O [Wei 2014]
Cofactors in Lentilactobacillus diolivorans: coenzyme B12 (dependent on, Km value of 0.0015 mM) [Wei 2014]
Metals and ions in Lentilactobacillus diolivorans: K+ (enzyme activity increases by 1 mM K+) [Wei 2014]; not affected by Na+ and Li+ [Wei 2014]; NH4+ (enzyme activity increases by 1 mM NH4+) [Wei 2014]
Inhibitors (-) in Lentilactobacillus diolivorans: Ca2+ [Wei 2014]; glycerol (suicide inactivation, Km value of 5.8 mM) [Wei 2014]; Mg2+ (slight inhibition) [Wei 2014]; Mn2+ [Wei 2014]
KM in Lentilactobacillus diolivorans: 1.3 mM for Propane-1,2-diol (at pH 8.6 and 37°C) [Wei 2014]; 10.5 mM for ethane-1,2-diol (at pH 8.6 and 37°C) [Wei 2014]
Subunits in Lentilactobacillus diolivorans: heterohexamer (2 * 61100 + 2 * 35000 + 2 * 19800, SDS-PAGE) [Wei 2014]
Molecular weight in Lentilactobacillus diolivorans: 19800 Da (2 * 61100 + 2 * 35000 + 2 * 19800, SDS-PAGE) [Wei 2014]; 35000 Da (2 * 61100 + 2 * 35000 + 2 * 19800, SDS-PAGE) [Wei 2014]; 61100 Da (2 * 61100 + 2 * 35000 + 2 * 19800, SDS-PAGE) [Wei 2014]; 210000 Da (gel filtration) [Wei 2014]
pH optimum in Lentilactobacillus diolivorans: 8.6 [Wei 2014]
pH range in Lentilactobacillus diolivorans: 4.5-10.5 (less than 10% activity is observed at pH 4.5 and pH 10.5) [Wei 2014]
Temperature optimum in Lentilactobacillus diolivorans: 37 °C [Wei 2014]
Temperature range in Lentilactobacillus diolivorans: 16-50 °C (the enzyme retains more than 70% of its activity between 30 and 40°C but less than 20% of its activity at 16 and 50°C) [Wei 2014]
Cloning in Lentilactobacillus diolivorans: expressed in Escherichia coli Rosetta (DE3) cells [Wei 2014]
Names used in Lentilactobacillus diolivorans: coenzyme-B12-dependent diol dehydratase [Wei 2014]; DDH [Wei 2014]; GldCDE [Wei 2014]

Protein in Levilactobacillus brevis: studied in [Schuetz 1984]
Substrates and products in Levilactobacillus brevis: 1,2-ethanediol -> acetaldehyde [Schuetz 1984]; 1,2-propanediol -> propanal [Schuetz 1984]; glycerol -> beta-hydroxypropionaldehyde [Schuetz 1984]
Cofactors in Levilactobacillus brevis: cobamide (Km: 0.007 mM) [Schuetz 1984]
Metals and ions in Levilactobacillus brevis: K+ (requirement for monovalent cation) [Schuetz 1984]; NH4+ [Schuetz 1984]
Inhibitors (-) in Levilactobacillus brevis: Li+ [Schuetz 1984]; Mg2+ [Schuetz 1984]; Mn2+ (highest inhibition) [Schuetz 1984]; Na+ [Schuetz 1984]; p-chloromercuribenzoate [Schuetz 1984]
KM in Levilactobacillus brevis: 0.6 mM for 1,2-propanediol [Schuetz 1984]; 4 mM for glycerol [Schuetz 1984]; 5.3 mM for 1,2-ethanediol [Schuetz 1984]
Molecular weight in Levilactobacillus brevis: 180000 Da (gel filtration) [Schuetz 1984]
pH optimum in Levilactobacillus brevis: 7-7.5 [Schuetz 1984]
Temperature optimum in Levilactobacillus brevis: 30-40 °C [Schuetz 1984]
Thermal stability in Levilactobacillus brevis: 50 °C (50% loss of activity, 50 min) [Schuetz 1984]; 60 °C (50% loss of activity, 30 min) [Schuetz 1984]; 70 °C (50% loss of activity, 10 min) [Schuetz 1984]
Stability in Levilactobacillus brevis: sensitive to most solubilization procedures, dithiothreitol stabilizes [Schuetz 1984]
Storage in Levilactobacillus brevis: 4°C, phosphate buffer, pH 7.0, at least 24 h [Schuetz 1984]

Protein in Salmonella enterica: studied in [Tobimatsu 2008, Fan 2011]
Natural substrates and products in Salmonella enterica: the enzyme catalyze the conversion of 1,2-diols, such as 1,2-propanediol, ethanediol and glycerol, to the corresponding aldehydes [Tobimatsu 2008]; propane-1,2-diol -> propanal + H2O [Fan 2011]
Substrates and products in Salmonella enterica: 1,2-propanediol -> propanal + H2O [Tobimatsu 2008]
Cofactors in Salmonella enterica: adenosylcobalamin (i.e. coenzyme B12, dependent on) [Fan 2011]
Function in Salmonella enterica: Salmonella enterica produces a proteinaceous microcompartment for B12-dependent 1,2-propanediol utilization, Pdu MCP. The Pdu MCP consists of catabolic enzymes encased within a protein shell and its function is to sequester propionaldehyde, a toxic intermediate of 1,2-propanediol degradation, overview. A short N-terminal region of the medium subunit, PduD, is required for packaging the coenzyme B12-dependent diol dehydratase, PduCDE, into the lumen of the Pdu MCP. PduD subunit also mediates packaging of itself and other subunits of diol dehydratase, PduC and PduE, into the Pdu MCP [Fan 2011]
Variants in Salmonella enterica: construction of chimeric enzymes with subunit compositions alphaGbetaD2GgammaG and alphaGbetaGgammaDG, overview [Tobimatsu 2008]; construction of a fusion protein PduD1-18-eGFP [Fan 2011]
pH optimum in Salmonella enterica: 8 (assay at) [Tobimatsu 2008]; 7.5 (assay at) [Fan 2011]
Temperature optimum in Salmonella enterica: 37 °C (assay at) [Tobimatsu 2008, Fan 2011]
Cloning in Salmonella enterica: beta-subunit DNA and amino acid sequence determination and analysis, sequence comparison, and expression of wild-type and chimeric mutants, in Escherichia coli strain BL21(DE3), distribution of the chimeric mutants in recombinant bacterial cells, overview [Tobimatsu 2008]; expression of fusion protein PduD1-18-eGFP from a plasmid in a pduCDE deletion mutant [Fan 2011]
Purification in Salmonella enterica: native enzyme by repeated immunoprecipitation on protein A-Sepharose beads, proteins fused to the N-terminus of PduD are encapsulated within the shell of the Pdu MCP [Fan 2011]
Names used in Salmonella enterica: diol dehydratase [Tobimatsu 2008, Fan 2011]; DL-1,2-propanediol hydro-lyase [Tobimatsu 2008]; coenzyme B12-dependent diol dehydratase [Fan 2011]; PduCDE [Fan 2011]

Protein in Acetobacterium sp.: studied in [Schramm 1991]
Substrates and products in Acetobacterium sp.: 1,2-propanediol -> propanal [Schramm 1991]; ethylene glycol -> acetaldehyde [Schramm 1991]
Cofactors in Acetobacterium sp.: cobamide [Schramm 1991]
Metals and ions in Acetobacterium sp.: NH4+ (6% stimulation at 40 mM) [Schramm 1991]
Inhibitors (-) in Acetobacterium sp.: adenosylcobalamin (analogues) [Schramm 1991]; glycerol (complete inhibition at 50-100 mM) [Schramm 1991]; K+ (16% inhibition at 40 mM) [Schramm 1991]; Mg2+ (69% inhibition at 40 mM) [Schramm 1991]; Na+ (41% inhibition at 40 mM) [Schramm 1991]; Rb+ (35% inhibition at 40 mM) [Schramm 1991]
Localisation in Acetobacterium sp.: cell membrane (35% of activity) [Schramm 1991]; cytoplasm (65% of activity) [Schramm 1991]
pH optimum in Acetobacterium sp.: 8 (enzyme assay at) [Schramm 1991]
Temperature optimum in Acetobacterium sp.: 25 °C (enzyme assay at) [Schramm 1991]
Oxidation stability in Acetobacterium sp.: 50% loss of activity after 4 h under air [Schramm 1991]
Application in Acetobacterium sp.: degradation (possible use in anaerobic polyethylene glycol degradation) [Schramm 1991]

Protein in Citrobacter freundii: studied in [Toraya 1982]; pduC (B1VB64), B1VB65, B1VB66 (pduC (B1VB64): diol dehydratase large subunit; gene pduC is located in the pdu ooperon; B1VB65: diol dehydratase medium subunit; gene pduD is located in the pdu ooperon; B1VB66: diol dehydratase small subunit; gene pduE is located in the pdu ooperon) [Parsons 2008]
Natural substrates and products in Citrobacter freundii: propane-1,2-diol -> propanal + H2O [Parsons 2008]
Substrates and products in Citrobacter freundii: 1,2-propanediol -> propanal [Toraya 1982]
Cofactors in Citrobacter freundii: cobamide [Toraya 1982]; Cobalamin [Parsons 2008]
Metals and ions in Citrobacter freundii: K+ (requirement for monovalent cation) [Toraya 1982]; Co2+ (in the cobalamin cofactor) [Parsons 2008]
Inhibitors (-) in Citrobacter freundii: EDTA [Toraya 1982]
Subunits in Citrobacter freundii: oligomer (three different subunits encoded by distinct genes) [Parsons 2008]; oligomer (three different subunits encoded by distint genes) [Parsons 2008]
Temperature optimum in Citrobacter freundii: 37 °C (assay at) [Parsons 2008]
Cloning in Citrobacter freundii: gene pduC, DNA and amino acid sequence determination and analysis, genetic organization in the pdu operon, overview, and recombinant enzyme expression in Escherichia coli strain JM109 [Parsons 2008]; gene pduD, DNA and amino acid sequence determination and analysis, genetic organization in the pdu operon, overview, and recombinant enzyme expression in Escherichia coli strain JM109 [Parsons 2008]; gene pduE, DNA and amino acid sequence determination and analysis, genetic organization in the pdu operon, overview, and recombinant enzyme expression in Escherichia coli strain JM109 [Parsons 2008]
Names used in Citrobacter freundii: diol dehydratase [Parsons 2008]

Protein in Limosilactobacillus reuteri: strain DSM 20016, and strain F275 isolated from the human gut [Sriramulu 2008]
Natural substrates and products in Limosilactobacillus reuteri: propane-1,2-diol -> propanal + H2O (regulatory control mechanism, overview) [Sriramulu 2008]
Substrates and products in Limosilactobacillus reuteri: propane-1,2-diol -> propanal + H2O [Sriramulu 2008]
Cofactors in Limosilactobacillus reuteri: Cobalamin (dependent on) [Sriramulu 2008]
Subunits in Limosilactobacillus reuteri: enzyme peptide fingerprinting [Sriramulu 2008]
Cloning in Limosilactobacillus reuteri: catabolite-responsive element sequence immediately upstream of the pdu operon encoding diol dehydratase and metabolosome structural genes [Sriramulu 2008]
Purification in Limosilactobacillus reuteri: native enzyme by ammonium sulfate fractionation and gel filtration [Sriramulu 2008]
Names used in Limosilactobacillus reuteri: cobalamin-dependent diol dehydratase [Sriramulu 2008]

Protein in Klebsiella oxytoca ATCC 8724: studied in [Toraya 2010]; pddA (Q59470) [Yamanishi 2012]; pddA (Q59470), pddB (Q59471), pddC (Q59472) (Q59470 i.e. alpha-subunit pddA, Q59471 i.e. beta-subunit PddB, Q59472 i.e. gamma-subunit PddC) [Toraya 2016, Levin 2018]
Natural substrates and products in Klebsiella oxytoca ATCC 8724: propane-1,2-diol -> propanal + H2O [Toraya 2010]; (R)-propane-1,2-diol -> propanal + H2O [Yamanishi 2012]; (S)-propane-1,2-diol -> propanal + H2O [Yamanishi 2012]
Substrates and products in Klebsiella oxytoca ATCC 8724: butane-1,2-diol -> ? (107% activity compared to propane-1,2-diol) [Yamanishi 2012]; no activity with hexane-1,2-diol [Yamanishi 2012]

Protein in Roseburia inulinivorans: studied in [Levin 2018]
Cofactors in Roseburia inulinivorans: [4Fe-4S]-center (presence of 2.80 equivalents of iron and 2.71 ± 0.02 equivalents of sulfur per monomer) [Levin 2018]
Function in Roseburia inulinivorans: physiological function (mechanistic comparison between glycyl radical-dependent enzyme from Roseburia inulinivorans and vitamin B12-dependent enzyme from Klebsiella oxytoca. Unlike B12-dependent propanediol dehydratase, the glycyl radical-dependent enzyme appears to catalyze the direct elimination of a hydroxyl group from an initially formed substrate-based radical, avoiding the generation of a 1,1-gem diol intermediate) [Levin 2018]
Cloning in Roseburia inulinivorans: expression in Escherichia coli [Levin 2018]

Protein in Flavobacterium sp.: studied in [Toraya 1994]
Substrates and products in Flavobacterium sp.: 1,2-propanediol -> propanal [Toraya 1994]
Cofactors in Flavobacterium sp.: cobamide [Toraya 1994]

Protein in Lentilactobacillus buchneri: studied in [Schuetz 1984]
Substrates and products in Lentilactobacillus buchneri: 1,2-propanediol -> propanal [Schuetz 1984]
Cofactors in Lentilactobacillus buchneri: cobamide [Schuetz 1984]

Protein in Lentilactobacillus diolivorans DSM 14421: studied in [Wei 2014]
Natural substrates and products in Lentilactobacillus diolivorans DSM 14421: propane-1,2-diol -> propanal + H2O [Wei 2014]
Substrates and products in Lentilactobacillus diolivorans DSM 14421: ethane-1,2-diol -> ethanal + H2O [Wei 2014]

Protein in Saccharomyces cerevisiae: studied in [Ghiaci 2014]
Application in Saccharomyces cerevisiae: synthesis (production of 2-butanol, using a TEV-protease based expression system to achieve equimolar expression of the B12-dependent dehydratase subunit and use of NADH-dependent secondary alcohol dehydrogenase Sadh from Gordonia sp. able to catalyze the subsequent conversion of butanone to 2-butanol. A final concentration of 460.2 mg/l 2-butanol and 260.1 mg/l of butanone is found. Availability of NADH is achieved by growing cells lacking the GPD1 and GPD2 isogenes under anaerobic conditions) [Ghiaci 2014]
Names used in Saccharomyces cerevisiae: PduCDEGH [Ghiaci 2014]

Protein in Roseburia inulinivorans A2-194: studied in [Levin 2018]

References:
[Toraya 1994] Toraya, T. Diol dehydrase and glycerol dehydrase, coenzyme B12-dependent isozymes (1994), Met. Ions Biol. Syst., 30, 217-254.
[Toraya 1982] Toraya, T.; Fukui, S. Diol dehydrase (1982), B12 (Dolphin, D. ed. ) Wiley, New York, 2, 233-262.
[Schuetz 1984] Schuetz, H.; Radler, F. Propanediol-1,2-dehydratase and metabolism of glycerol of Lactobacillus brevis (1984), Arch. Microbiol., 139, 366-370.
[Hartmanis 1986] Hartmanis, M.G.N.; Stadtman, T.C. Diol metabolism and diol dehydratase in Clostridium glycoliticum (1986), Arch. Biochem. Biophys., 245, 144-152.
[Schramm 1991] Schramm, E.; Schink, B. Ether-cleaving enzyme and diol dehydratase involved in anaerobic polyethylene glycol degradation by a new Acetobacterium sp (1991), Biodegradation, 2, 71-79.
[Hartmanis 1994] Hartmanis, M.G.N. Diol dehydrase from Clostridium glycolyticum: the non-B12-dependent enzyme (1994), Met. Ions Biol. Syst., 30, 201-215.
[Abend 2000] Abend, A.; Bandarian, V.; Reed, G.H.; Frey, P.A. Identification of cis-ethanesemidione as the organic radical derived from glycolaldehyde in the suicide inactivation of dioldehydrase and of ethanolamine ammonia-lyase (2000), Biochemistry, 39, 6250-6257.
[Sauvageot 2002] Sauvageot, N.; Pichereau, V.; Louarme, L.; Hartke, A.; Auffray, Y.; Laplace, J.M. Purification, characterization and subunits identification of the diol dehydratase of Lactobacillus collinoides (2002), Eur. J. Biochem., 269, 5731-5737.
[Mansoorabadi 2006] Mansoorabadi, S.O.; Magnusson, O.T.; Poyner, R.R.; Frey, P.A.; Reed, G.H. Analysis of the Cob(II)alamin-5-deoxy-3,4-anhydroadenosyl radical triplet spin system in the active site of diol dehydrase (2006), Biochemistry, 45, 14362-14370.
[Schwartz 2007a] Schwartz, P.A.; Frey, P.A. Dioldehydrase: an essential role for potassium ion in the homolytic cleavage of the cobalt-carbon bond in adenosylcobalamin (2007), Biochemistry, 46, 7293-7301.
[Schwartz 2007b] Schwartz, P.A.; Lobrutto, R.; Reed, G.H.; Frey, P.A. Probing interactions from solvent-exchangeable protons and monovalent cations with the 1,2-propanediol-1-yl radical intermediate in the reaction of dioldehydrase (2007), Protein Sci., 16, 1157-1164.
[Tobimatsu 2008] Tobimatsu, T.; Nishiki, T.; Morimoto, M.; Miyata, R.; Toraya, T. Low-solubility glycerol dehydratase, a chimeric enzyme of coenzyme B(12)-dependent glycerol and diol dehydratases (2008), Arch. Microbiol., 191, 199-206.
[Sriramulu 2008] Sriramulu, D.D.; Liang, M.; Hernandez-Romero, D.; Raux-Deery, E.; Luensdorf, H.; Parsons, J.B.; Warren, M.J.; Prentice, M.B. Lactobacillus reuteri DSM 20016 produces cobalamin-dependent diol dehydratase in metabolosomes and metabolizes 1,2-propanediol by disproportionation (2008), J. Bacteriol., 190, 4559-4567.
[Parsons 2008] Parsons, J.B.; Dinesh, S.D.; Deery, E.; Leech, H.K.; Brindley, A.A.; Heldt, D.; Frank, S.; Smales, C.M.; Luensdorf, H.; Rambach, A.; Gass, M.H.; Bleloch, A.; McClean, K.J.; Munro, A.W.; Rigby, S.E.; Warren, M.J.; Prentice, M.B. Biochemical and structural insights into bacterial organelle form and biogenesis (2008), J. Biol. Chem., 283, 14366-14375.
[Toraya 2010] Toraya, T.; Honda, S.; Mori, K. Coenzyme B12-dependent diol dehydratase is a potassium ion-requiring calcium metalloenzyme: evidence that the substrate-coordinated metal ion is calcium (2010), Biochemistry, 49, 7210-7217.
[Fan 2011] Fan, C.; Bobik, T.A. The N-terminal region of the medium subunit (PduD) packages adenosylcobalamin-dependent diol dehydratase (PduCDE) into the Pdu microcompartment (2011), J. Bacteriol., 193, 5623-5628.
[Wei 2014] Wei, X.; Meng, X.; Chen, Y.; Wei, Y.; Du, L.; Huang, R. Cloning, expression, and characterization of coenzyme-B12-dependent diol dehydratase from Lactobacillus diolivorans (2014), Biotechnol. Lett., 36, 159-165.
[Yamanishi 2012] Yamanishi, M.; Kinoshita, K.; Fukuoka, M.; Saito, T.; Tanokuchi, A.; Ikeda, Y.; Obayashi, H.; Mori, K.; Shibata, N.; Tobimatsu, T.; Toraya, T. Redesign of coenzyme B12 dependent diol dehydratase to be resistant to the mechanism-based inactivation by glycerol and act on longer chain 1,2-diols (2012), FEBS J., 279, 793-804.
[Toraya 2016] Toraya, T.; Tanokuchi, A.; Yamasaki, A.; Nakamura, T.; Ogura, K.; Tobimatsu, T. Diol dehydratase-reactivase is essential for recycling of coenzyme B12 in diol dehydratase (2016), Biochemistry, 55, 69-78 .
[Levin 2018] Levin, B.J.; Balskus, E.P. Characterization of 1,2-propanediol dehydratases reveals distinct mechanisms for B12-dependent and glycyl radical enzymes (2018), Biochemistry, 57, 3222-3226 .
[Ghiaci 2014] Ghiaci, P.; Norbeck, J.; Larsson, C. 2-Butanol and butanone production in Saccharomyces cerevisiae through combination of a B12 dependent dehydratase and a secondary alcohol dehydrogenase using a TEV-based expression system (2014), PLoS ONE, 9, e102774 .